Ritanserin
Mus musculus, Comparative Toxicogenomics Database, MeSH D016713

Interactions in context:
- Ritanserin binds to and results in decreased activity of HTR2B protein (PMID 10978843)

Effects on cell and tissue processes:
- agomelatine promotes the reaction [Ritanserin inhibits the reaction [Scopolamine results in decreased memory]] (PMID 25394903)
- Ritanserin inhibits the reaction [Scopolamine results in decreased memory] (PMID 25394903)
- Ritanserin promotes the reaction [agomelatine inhibits the reaction [Scopolamine results in decreased memory]] (PMID 25394903)
